Glycerol degradation in Escherichia coli (strain K12)

Class: Polyol metabolism

Member: PEP-dependent dihydroxyacetone kinase, dihydroxyacetone-binding subunit DhaK, gene dhaK (b1200), UniProt P76015, EC 2.7.1.121
  dihydroxyacetone + phosphoenolpyruvate = dihydroxyacetone phosphate + pyruvate [RHEA:18381] PMID:11350937
  Regulation: Inhibited by chloro-3-hydroxyacetone and D,L-glyceraldehyde.
  Evidence for the pathway: curator inference
Member: PEP-dependent dihydroxyacetone kinase, ADP-binding subunit DhaL, gene dhaL (b1199), UniProt P76014, EC 2.7.1.121
  dihydroxyacetone + phosphoenolpyruvate = dihydroxyacetone phosphate + pyruvate [RHEA:18381] PMID:11350937
  Cofactors: Mg(2+)
  Location: Cytoplasm
  Function: ADP-binding subunit of the dihydroxyacetone kinase, which is responsible for the phosphoenolpyruvate (PEP)-dependent phosphorylation of dihydroxyacetone (PubMed:11350937). DhaL-ADP is converted to DhaL-ATP via a phosphoryl group transfer from DhaM and transmits it to dihydroxyacetone bound to DhaK (PubMed:11350937). DhaL also acts as coactivator of the transcription activator DhaR by binding to the sensor domain of DhaR (PubMed:15616579). In the presence of dihydroxyacetone, DhaL-ADP displaces DhaK and stimulates DhaR activity (PubMed:15616579). In the absence of dihydroxyacetone, DhaL-ADP is converted by the PTS to DhaL-ATP, which does not bind to DhaR (PubMed:15616579).
  Evidence for the pathway: curator inference
Member: PEP-dependent dihydroxyacetone kinase, phosphoryl donor subunit DhaM, gene dhaM (b1198), UniProt P37349, EC 2.7.1.121
  dihydroxyacetone + phosphoenolpyruvate = dihydroxyacetone phosphate + pyruvate [RHEA:18381] PMID:11350937
  Function: Component of the dihydroxyacetone kinase complex, which is responsible for the phosphoenolpyruvate (PEP)-dependent phosphorylation of dihydroxyacetone. DhaM serves as the phosphoryl donor. Is phosphorylated by phosphoenolpyruvate in an EI- and HPr-dependent reaction, and a phosphorelay system on histidine residues finally leads to phosphoryl transfer to DhaL and dihydroxyacetone.
  Evidence for the pathway: curator inference
